2-Hydroxy-2,3-dihydrogenistein
KEGG compound C12631
Also called: 2,4',5,7-Tetrahydroxyisoflavanone

[Properties]
* Formula: C15H12O6
* Exact mass: 288.0634
* Mol weight: 288.25

[Reactions]
* Apigenin + 2 NADPH + 2 H+ + Oxygen <=> 2-Hydroxy-2,3-dihydrogenistein + 2 NADP+ + H2O (R06792)
* 2-Hydroxy-2,3-dihydrogenistein <=> Genistein + H2O (R06793, EC 4.2.1.105)
* Naringenin + Oxygen + [Reduced NADPH---hemoprotein reductase] <=> 2-Hydroxy-2,3-dihydrogenistein + H2O + [Oxidized NADPH---hemoprotein reductase] (R07778, EC 1.14.14.87)

[Pathways]
* Isoflavonoid biosynthesis (map00943)
* Metabolic pathways (map01100)
* Biosynthesis of secondary metabolites (map01110)

[Modules]
* Isoflavone biosynthesis, liquiritigenin/naringenin => daidzein/genistein (M00941)

[Classification]
* Lipids > PK  Polyketides > PK12 Flavonoids > PK1205 Isoflavonoids
* Phytochemical compounds > Flavonoids > Isoflavonoids > Isoflavanones

[Cross-references]
* PubChem: 583021
* ChEBI: 31080
* KNApSAcK: C00034377
* J-GLOBAL: J949.035C
